One subsystem of Curated model of A. baumannii ATCC 19606 (BioModels MODEL2406250008), a genome-scale metabolic model of Acinetobacter baumannii ATCC 19606 = CIP 70.34 = JCM 6841: 10 reactions and 27 genes.

1. L-Aspartate 1-carboxy-lyase (beta-alanine-forming), EC 4.1.1.11, 4.1.1.15
   L-Aspartate => beta-Alanine + CO2  (cytoplasm)
   Genes: PROKKA_00369

2. L-Alanine:3-oxopropanoate aminotransferase, EC 2.6.1.18
   L-Alanine + 3-Oxopropanoate <=> Pyruvate + beta-Alanine  (cytoplasm)
   Genes: PROKKA_02390

3. (R)-Pantoate:beta-alanine ligase (AMP-forming), EC 6.3.2.1
   (R)-Pantoate + beta-Alanine + ATP => AMP + Diphosphate + Pantothenate  (cytoplasm)
   Genes: PROKKA_00556

4. 4-aminobutyrate aminotransferase, PLP- dependent, EC 2.6.1.19
   beta-Alanine + 2-Oxoglutarate <=> all-trans-Octaprenyl diphosphate + L-Glutamate  (cytoplasm)
   Genes: PROKKA_01364

5. 3-Oxopropanoate:NAD+ oxidoreductase (decarboxylating, CoA-acetylating), EC 1.2.1.18, 1.2.1.27
   3-Oxopropanoate + CoA + NAD+ => Acetyl-CoA + CO2 + NADH + H+  (cytoplasm)
   Genes: PROKKA_02391 or PROKKA_01001

6. propanoyl-CoA:electron-transfer flavoprotein 2,3-oxidoreductase, EC 1.3.8.7
   Propanoyl-CoA + FAD <=> FADH2 + Propenoyl-CoA  (cytoplasm)
   Genes: PROKKA_01632 or PROKKA_03038

7. 3-Hydroxypropionyl-CoA hydro-lyase, EC 4.2.1.17, 4.2.1.116
   3-Hydroxypropionyl-CoA <=> Propenoyl-CoA + H2O  (cytoplasm)
   Genes: PROKKA_00997 or PROKKA_00568 or PROKKA_03338 or PROKKA_03672 or PROKKA_03728 or PROKKA_03089 or PROKKA_01638 or PROKKA_02023 or PROKKA_03742 or PROKKA_03721 or PROKKA_03671 or PROKKA_00204 or PROKKA_00996 or PROKKA_00821

8. primary-amine oxidase, EC 1.4.3.21, 1.4.3.22
   1,3-Diaminopropane + Oxygen + H2O <=> 3-Aminopropanal + Ammonia + Hydrogen peroxide  (cytoplasm)
   Genes: PROKKA_02776

9. 3-aminopropanal:NAD+ oxidoreductase, EC 1.2.1.3, 1.2.1.5, 1.2.1.19
   3-Aminopropanal + NAD+ + H2O => beta-Alanine + NADH + H+  (cytoplasm)
   Genes: PROKKA_03701 or PROKKA_02119 or PROKKA_02541 or PROKKA_00219

10. 3-Hydroxypropanonyl-CoA hydrolase, EC 3.1.2.4
   3-Hydroxypropionyl-CoA + H2O => 3-Hydroxypropanoate + CoA  (cytoplasm)
   Genes: PROKKA_00996 or PROKKA_03089

Genes: PROKKA_00369, PROKKA_02391, PROKKA_01001, PROKKA_03701, PROKKA_02119, PROKKA_02541, PROKKA_00219, PROKKA_02390, PROKKA_01632, PROKKA_03038, PROKKA_00556, PROKKA_00997, PROKKA_00568, PROKKA_03338, PROKKA_03672, PROKKA_03728, PROKKA_03089, PROKKA_01638, PROKKA_02023, PROKKA_03742, PROKKA_03721, PROKKA_03671, PROKKA_00204, PROKKA_00996, PROKKA_00821, PROKKA_02776, PROKKA_01364

Subsystem: beta-Alanine metabolism